A drug

[Properties]
- Formula: C18H17Cl2N3O3. H2O
- Exact mass: 411.0753
- Mol weight: 412.26

[Efficacy]
- Minor tranquilizer

This drug is Lorzafone (USAN).
KEGG drug D04782

[Cross-references]
- CAS: 81603-65-8
- PubChem: 47206592
- LigandBox: D04782
